Relations of Homo sapiens GAPDHP61 in Comparative Toxicogenomics Database, through Pathway Commons

GAPDHP61 is affected by temozolomide [PMID 31758290].